NMS: pathway-derived functional interactions
Reactome functional interaction network. Organism: Homo sapiens.

- NMS is acted on by [catalysis, shared input] CYSLTR1, CYSLTR2.
- NMS is functionally linked, without direction, to [same complex, shared input] GNA11, GNA14, GNA15, GNAI1, GNAI2, GNAI3, GNAQ, GNAT3, GNB1, GNG2, NMUR2.
- NMS is inhibited by (-) [inhibition] GPSM1, GPSM3.